Pathway: pyridoxine 5'-phosphate biosynthesis
Organism: Coxiella burnetii (strain CbuK_Q154) (Coxiella burnetii (strain Q154))

Class: Cofactor biosynthesis

Sub-pathway: pyridoxine 5'-phosphate from D-erythrose 4-phosphate
Step 3 of 5: Phosphoserine aminotransferase, gene serC (CbuK_1311), UniProt B6J893, EC 2.6.1.52
  O-phospho-L-serine + 2-oxoglutarate = 3-phosphooxypyruvate + L-glutamate [RHEA:14329]
  4-(phosphooxy)-L-threonine + 2-oxoglutarate = (R)-3-hydroxy-2-oxo-4-phosphooxybutanoate + L-glutamate [RHEA:16573]
  Cofactors: pyridoxal 5'-phosphate
  Location: Cytoplasm
  Evidence for the pathway: by sequence model
